Differentially expressed in FDCP 6 homolog (gene DEF6, UniProt Q9H4E7, HMDBP11500, locus 6p21.33-p21.1); also called DEF-6, IRF4-binding protein

Organism: Homo sapiens
Location: Cell membrane; Nucleus; Cytoplasm
General function: Cell cycle control, cell division, chromosome partitioning
Specific function: Phosphatidylinositol 3,4,5-trisphosphate-dependent guanine nucleotide exchange factor (GEF) which plays a role in the activation of Rho GTPases RAC1, RhoA and CDC42. Can regulate cell morphology in cooperation with activated RAC1. Plays a role in Th2 (T helper cells) development and/or activation, perhaps by interfering with ZAP-70 signaling
Domains: PH (PF00169)

Associated metabolites:
Guanosine triphosphate; Guanosine diphosphate; Guanosine monophosphate

References:
PMID 14574404, PMID 19608861, PMID 19690332, PMID 17121847, PMID 12651066, PMID 15023524, PMID 12923183